Organism: Bordetella bronchiseptica (strain ATCC BAA-588 / NCTC 13252 / RB50) (Alcaligenes bronchisepticus)

Sub-pathway: sn-glycerol 3-phosphate from glycerol
Step 1 of 1: Glycerol kinase, gene glpK (BB4442), UniProt Q7WF38, EC 2.7.1.30
  glycerol + ATP = sn-glycerol 3-phosphate + ADP + H(+) [RHEA:21644]
  Regulation: Inhibited by fructose 1,6-bisphosphate (FBP).
  Function: Key enzyme in the regulation of glycerol uptake and metabolism. Catalyzes the phosphorylation of glycerol to yield sn-glycerol 3-phosphate.
  Evidence for the pathway: by sequence model

Pathway: glycerol degradation via glycerol kinase pathway (polyol metabolism) in Bordetella bronchiseptica (strain ATCC BAA-588 / NCTC 13252 / RB50) (Alcaligenes bronchisepticus).
